Organism: Vibrio cholerae serotype O1 (strain M66-2)

Member: D-alanine--D-alanine ligase, gene ddl (VCM66_A0531), UniProt C3LVI8, EC 6.3.2.4
  2 D-alanine + ATP = D-alanyl-D-alanine + ADP + phosphate + H(+) [RHEA:11224]
  Cofactors: Mg(2+), Mn(2+)
  Location: Cytoplasm
  Evidence for the pathway: by sequence model
Member: Phospho-N-acetylmuramoyl-pentapeptide-transferase, gene mraY (VCM66_2327), UniProt C3LQU9, EC 2.7.8.13
  UDP-N-acetyl-alpha-D-muramoyl-L-alanyl-gamma-D-glutamyl-meso-2,6-diaminopimeloyl-D-alanyl-D-alanine + di-trans,octa-cis-undecaprenyl phosphate = di-trans,octa-cis-undecaprenyl diphospho-N-acetyl-alpha-D-muramoyl-L-alanyl-D-glutamyl-meso-2,6-diaminopimeloyl-D-alanyl-D-alanine + UMP [RHEA:28386]
  Cofactors: Mg(2+)
  Location: Cell inner membrane; Multi-pass membrane protein
  Evidence for the pathway: by sequence model
Member: UDP-N-acetylglucosamine 1-carboxyvinyltransferase, gene murA (VCM66_2436), UniProt C3LR55, EC 2.5.1.7
  phosphoenolpyruvate + UDP-N-acetyl-alpha-D-glucosamine = UDP-N-acetyl-3-O-(1-carboxyvinyl)-alpha-D-glucosamine + phosphate [RHEA:18681]
  Location: Cytoplasm
  Evidence for the pathway: by sequence model
Member: UDP-N-acetylglucosamine--N-acetylmuramyl-(pentapeptide) pyrophosphoryl-undecaprenol N-acetylglucosamine transferase, gene murG (VCM66_2324), UniProt C3LQU6, EC 2.4.1.227
  di-trans,octa-cis-undecaprenyl diphospho-N-acetyl-alpha-D-muramoyl-L-alanyl-D-glutamyl-meso-2,6-diaminopimeloyl-D-alanyl-D-alanine + UDP-N-acetyl-alpha-D-glucosamine = di-trans,octa-cis-undecaprenyl diphospho-[N-acetyl-alpha-D-glucosaminyl-(1->4)]-N-acetyl-alpha-D-muramoyl-L-alanyl-D-glutamyl-meso-2,6-diaminopimeloyl-D-alanyl-D-alanine + UDP + H(+) [RHEA:31227]
  Location: Cell inner membrane; Peripheral membrane protein; Cytoplasmic side
  Evidence for the pathway: by sequence model
Member: Glutamate racemase, gene murI (VCM66_0157), UniProt C3LPZ8, EC 5.1.1.3
  L-glutamate = D-glutamate [RHEA:12813]
  Evidence for the pathway: by sequence model

Pathway: peptidoglycan biosynthesis (cell wall biogenesis) in Vibrio cholerae serotype O1 (strain M66-2).
